MNXR124023: reaction in the MetaNetX namespace

Reaction: a nucleoside [side 1] = a nucleoside [side 2]
Mass and charge balanced. Transport between compartments.
Compounds:
- a nucleoside (MNXM730839; metacycM:Nucleosides), C5H8O3*2, charge 0, SMILES [*][C@@H]1[C@H](O)[C@@H](CO)O[C@H]1[*]

The same reaction in each source database:
- MetaCyc RXN0-7199: a nucleoside [inside] <=> a nucleoside [outside]
- MetaCyc TRANS-RXN0-468: a nucleoside [outside] => a nucleoside [inside]
